Regulated entity: MAGI2
Type: protein
Organism: Homo sapiens
Identifier: Q86UL8
Protein name: Membrane-associated guanylate kinase, WW and PDZ domain-containing protein 2

Curated causal relations that act on it:
- NLGN2 (Neuroligin-2) up-regulates the activity of MAGI2 by binding.
  Evidence (PMID 22626542; Homo sapiens, brain): S-SCAM is a member of the membrane-associated guanylate kinase (MAGUK) family of PDZ-domain-containing proteins that include the synaptic organising molecule PSD-95. The PDZ domain of S-SCAM binds to the C-terminal tail of NL2, forming a ternary complex at the cell membrane (Figure 2b). The DGC is potentially recruited to the postsynaptic membrane though a direct neurexin–dystroglycan interaction and an indirect interaction with NL2 via the synaptic scaffolding protein S-SCAM.